MNXR180467: Arogenate Dehydratase

Reaction: CO2 (MNXM13) + phenylalanine (MNXM741663) + H2O (WATER) = Arogenate (MNXM491599)
Not balanced or not checked.
Compounds:
- CO2 (MNXM13; chebi:16526), CO2, charge 0, SMILES O=C=O
- phenylalanine (MNXM741663; chebi:28044), C9H11NO2, charge 0, SMILES NC(CC1=CC=CC=C1)C(=O)O
- H2O (WATER; mnx:WATER), H2O, charge 0, SMILES [H]O[H]
- Arogenate (MNXM491599; seedM:cpd29970)
EC numbers: 4.2.1.91 (arogenate dehydratase)

The same reaction in each source database:
- ModelSEED rxn33965 (Arogenate Dehydratase; JM_Cre_314): Arogenate = H2O + CO2 + Phenylalanine
